Regulon: IscR regulon
Organism: Rhodobacter sphaeroides 2.4.1
Source: RegPrecise 3
Regulator type: Transcription factor
Regulation mode: repressor (activator)
Size: 27 genes in 8 operons
Method: comparative genomics reconstruction; positions are relative to the first gene's start codon
Biological process: Iron-sulfur cluster biogenesis; Iron homeostasis
Effector: Iron-sulfur cluster redox state; Iron ion, (Fe2+)
Regulator family: Rrf2
Regulator locus tag: RSP_0443
Regulog: IscR - Rhodobacterales

Regulated operons:
- fbpA. Sites: GTTGACTGATAGACTCAGC at -80 (score 4.5); CCTGACAAAAGAGGTCACA at -20 (score 3.7). Genes: fbpA (RSP_2913): Ferric iron ABC transporter, iron-binding protein.
- fecI-fecR-fhuA-fhuD-fhuB-fhuC. Site: GCCGAGCGATATTGTCGGG at -70 (score 4.3). Genes: fecI (RSP_4275): RNA polymerase sigma-70 factor, ECF subfamily; fecR (RSP_4274): FecR protein; fhuA (RSP_4273): TonB-dependent receptor protein; fhuD (RSP_4272): ABC cobalamin/Fe3+-siderophore transporter, periplasmic ligand binding protein; fhuB (RSP_4271): ABC cobalamin/Fe3+-siderophore transporter, inner membrane subunit; fhuC (RSP_7397): Ferric hydroxamate ABC transporter (TC 3.A.1.14.3), ATP-binding protein FhuC.
- exbB-exbD-tonB. Site: CTTGACTGTTTTCGTAAAC at -134 (score 4). Genes: exbB (RSP_0920): Biopolymer transport protein, ExbB; exbD (RSP_0921): Biopolymer transport protein ExbD/TolR; tonB (RSP_0922): Ferric siderophore transport system, periplasmic binding protein TonB.
- RSP_3417. Site: TCCGACAAGAACAGTCGGA at -204 (score 4.6). Genes: RSP_3417: Ferrichrome-iron receptor.
- iscR-iscS-sufB-RSP_0439-sufC. Site: CTTGACAAAAACGCTCGGA at -119 (score 4.3). Genes: iscR (RSP_0443): Iron-sulfur cluster regulator IscR, Rrf2 family; iscS (RSP_0442): Cysteine desulfurase (EC 2.8.1.7); sufB (RSP_0440): Iron-sulfur cluster assembly protein SufB; RSP_0439: protein of unknown function DUF74; sufC (RSP_0437): Iron-sulfur cluster assembly ATPase protein SufC.
- fecB-fecC-fecD-fecE. Site: TCCGACTGTTCTTGTCGGA at -142 (score 4.6). Genes: fecB (RSP_3416): ABC-type Fe3+-hydroxamate transport system, periplasmic component; fecC (RSP_3415): ABC-type Fe3+-siderophore transport system, permease component; fecD (RSP_3414): ABC-type Fe3+-siderophore transport system, permease component; fecE (RSP_3413): ABC Fe+3-siderophore transporter, ATPase subunit.
- COG3488-COG3489-COG3490. Site: TCCGATTGAAAGACTCGGG at -56 (score 4.4). Genes: COG3488 (RSP_1545): Probable thiol oxidoreductase with 2 cytochrome c heme-binding sites; COG3489 (RSP_1544): Predicted periplasmic lipoprotein; COG3490 (RSP_1543): Uncharacterised conserved protein UCP028101.
- hemP-irpA-bfd-bfr. Sites: ACCGACCGAAAGAATCAGC at -228 (score 3.9); TCCGACTGATTCAGTCACC at -200 (score 4.7). Genes: hemP (RSP_6006): Hemin uptake protein HemP; irpA (RSP_1548): Iron-regulated protein A precursor; bfd (RSP_1547): Bacterioferritin-associated ferredoxin; bfr (RSP_1546): Bacterioferritin (cytochrome b1).
